Reaction: N-desmethyl-rosuvastatin [side 1] = N-desmethyl-rosuvastatin [side 2]
Mass and charge balanced. Transport between compartments.
Compounds:
- N-desmethyl-rosuvastatin (MNXM744803; biggM:ndersv), C42H50CaF2N6O12S2, charge 0, SMILES CC(C)C1=C(/C=C/C(O)CC(O)CC(=O)[O-])C(C2=CC=C(F)C=C2)=NC(NS(C)(=O)=O)=N1.CC(C)C1=C(/C=C/C(O)CC(O)CC(=O)[O-])C(C2=CC=C(F)C=C2)=NC(NS(C)(=O)=O)=N1.[Ca+2]

The same reaction in each source database:
- BiGG: N-desmethyl-rosuvastatin [model boundary] = N-desmethyl-rosuvastatin [extracellular]
- BiGG: N-desmethyl-rosuvastatin [endoplasmic reticulum] = N-desmethyl-rosuvastatin [cytosol]

Names: Exchange reaction for N-desmethyl-rosuvastatin in bile

Source identifiers: BiGG EX_ndersv_e, BiGG NDERSVitr
MetaNetX MNXR156940
